Pathway figure: Whenever there is any inflammatory stimulus to the cell, there is activation of several molecular cascades such as NFKB, Nrf2, MAPKinase, JAK/STAT, p53, PI3K/mTOR, CREB, and Wnt/Beta catenin
Paper: Immunological Approaches Towards Cancer and Inflammation: A Cross Talk. Xinglong Qu, et al. Front Immunol. 2018;9:563. PMC5890100, F2
Possible Homo sapiens genes, matched automatically to the figure's text: MYD88, CTNNB1, TOLLIP, MTOR, KEAP1, RELB, IK, BAD, BAX, JUNB

Caption: Whenever there is any inflammatory stimulus to the cell, there is activation of several molecular cascades such as NF-κB, Nrf2, MAPKinase, JAK/STAT, p53, PI3K/mTOR, CREB, and Wnt/Beta catenin. The appropriate activation of these molecular cascades is associated with the resolution of inflammation; however, inappropriate activation of such pathway causes persistent and chronic inflammation followed by tumor initiation, progression, invasion, and metastasis. NF-κB, nuclear factor-κB; Nrf2, nuclear factor erythroid 2-related factor 2; MAPKinase, mitogen-activated protein kinases; JAK/STAT, Janus kinases/signal transducing and activation of transcription; p53, transformation-related protein 53; PI3K/mTOR, phosphoinositide-3-kinase; CREB, cyclic AMP response element binding protein.
